Novel MicroRNAs Differentially Expressed during Aging in the Mouse Brain
Novel MicroRNAs Differentially Expressed during Aging in the Mouse Brain. Sachi Inukai, et al. PLoS One. 2012;7(7):e40028. PMC3402511, F4

Multiple novel miRNA candidates are predicted to target each of the genes implicated in the pathway, and each novel miRNA candidate is predicted to target multiple genes in the pathway. In red: upregulated (>2.0-fold) novel miRNAs; in black: downregulated (>2.0-fold) novel miRNAs.

Possible Homo sapiens genes, matched automatically to the figure's text: PTEN, FOXO1, PDPK1, INS, IGF1, INSR, AKT1, PDK1, PDK2, TSC2, TSC1, MIR6516, MTOR
Possible Mus musculus genes, matched automatically to the figure's text: pr, Pten, Foxo1, Pdpk1, Insr, Akt1, Pdk1, Pdk2, Tsc2, Tsc1, gp, Mir6481, Mir6516, Mir341, Mtor
